Organism: Acinetobacter baumannii (strain ACICU)

Sub-pathway: L-tryptophan from chorismate
Step 4 of 5: Indole-3-glycerol phosphate synthase, gene trpC (ACICU_02557), UniProt B2HVE7, EC 4.1.1.48
  1-(2-carboxyphenylamino)-1-deoxy-D-ribulose 5-phosphate + H(+) = (1S,2R)-1-C-(indol-3-yl)glycerol 3-phosphate + CO2 + H2O [RHEA:23476]
  Evidence for the pathway: by sequence model
Step 5 of 5: Tryptophan synthase alpha chain, gene trpA (ACICU_03117), UniProt B2HYJ0, EC 4.2.1.20
  (1S,2R)-1-C-(indol-3-yl)glycerol 3-phosphate + L-serine = D-glyceraldehyde 3-phosphate + L-tryptophan + H2O [RHEA:10532]
  Evidence for the pathway: by sequence model

Pathway: L-tryptophan biosynthesis (amino-acid biosynthesis) in Acinetobacter baumannii (strain ACICU).
